Caption: Changes of metabolic pathway after being treated with H2O2 or H2O2 in the presence of DE. “*” means significant differences (p < 0.05). “#” means significant differences (p < 0.01). “ns” means two columns have no difference.
Paper: Dandelion (Taraxacum mongolicum) Extract Alleviated H2O2-Induced Oxidative Damage: The Underlying Mechanism Revealed by Metabolomics and Lipidomics. Yannan Chen, et al. Foods. 2023 Sep;12(17):3314. PMC10486514, F6
Pathway figure: Changes of metabolic pathway after being treated with H2O2 or H2O2 in the presence of DE
